# Carbamoyl-phosphate synthase large chain (gene CARB, UniProt P13258, HMDBP12530); also called Carbamoyl-phosphate synthetase ammonia chain

Organism: Methanosarcina barkeri
EC: 6.3.4.16, 6.3.5.5
Domains: CPSase_L_D2 (PF02786), MGS (PF02142)

## Associated metabolites
Carbamoyl

## Pathways
L-arginine biosynthesis; UMP biosynthesis via de novo pathway

## Gene Ontology
Biological process: arginine biosynthetic process; 'de novo' UMP biosynthetic process
Molecular function: metal ion binding; ATP binding; carbamoyl-phosphate synthase (glutamine-hydrolyzing) activity

## References
PMID 3133361